# AT2G39445, phosphatidylinositol N-acetylglucosaminyltransferase, GPI19/PIG-P subunit (Arabidopsis thaliana)

Lipid-related gene in the LIPID MAPS Proteome Database (LMP010812). Gene ID 6240988. UniProt B3H5S3.

GO function: transferase activity, transferring glycosyl groups (IEA)